3-oxo-(6Z,9Z,12Z,15Z,18Z)-tetracosapentaenoyl-CoA + CoA = (4Z,7Z,10Z,13Z,16Z)-docosapentaenoyl-CoA + acetyl-CoA
Rhea reaction RHEA:39147

Left side:
- 3-oxo-(6Z,9Z,12Z,15Z,18Z)-tetracosapentaenoyl-CoA [(6Z,9Z,12Z,15Z,18Z)-3-oxotetracosapentaenoyl-CoA(4−)]: CHEBI:76367; formula C45H66N7O18P3S, charge -4; SMILES CCCCC/C=C\C/C=C\C/C=C\C/C=C\C/C=C\CCC(=O)CC(=O)SCCNC(=O)CCNC(=O)[C@H](O)C(C)(C)COP(=O)([O-])OP(=O)([O-])OC[C@H]1O[C@@H](n2cnc3c(N)ncnc32)[C@H](O)[C@@H]1OP(=O)([O-])[O-]
- CoA [coenzyme A(4−)]: CHEBI:57287; formula C21H32N7O16P3S, charge -4; SMILES CC(C)(COP(=O)([O-])OP(=O)([O-])OC[C@H]1O[C@@H](n2cnc3c(N)ncnc32)[C@H](O)[C@@H]1OP(=O)([O-])[O-])[C@@H](O)C(=O)NCCC(=O)NCCS
Right side:
- (4Z,7Z,10Z,13Z,16Z)-docosapentaenoyl-CoA [(4Z,7Z,10Z,13Z,16Z)-docosapentaenoyl-CoA(4−)]: CHEBI:76368; formula C43H64N7O17P3S, charge -4; SMILES CCCCC/C=C\C/C=C\C/C=C\C/C=C\C/C=C\CCC(=O)SCCNC(=O)CCNC(=O)[C@H](O)C(C)(C)COP(=O)([O-])OP(=O)([O-])OC[C@H]1O[C@@H](n2cnc3c(N)ncnc32)[C@H](O)[C@@H]1OP(=O)([O-])[O-]
- acetyl-CoA [acetyl-CoA(4−)]: CHEBI:57288; formula C23H34N7O17P3S, charge -4; SMILES CC(=O)SCCNC(=O)CCNC(=O)[C@H](O)C(C)(C)COP(=O)([O-])OP(=O)([O-])OC[C@H]1O[C@@H](n2cnc3c(N)ncnc32)[C@H](O)[C@@H]1OP(=O)([O-])[O-]
Reaction SMILES (left to right): CCCCC/C=C\C/C=C\C/C=C\C/C=C\C/C=C\CCC(=O)CC(=O)SCCNC(=O)CCNC(=O)[C@H](O)C(C)(C)COP(=O)([O-])OP(=O)([O-])OC[C@H]1O[C@@H](N2C=NC3=C2N=CN=C3N)[C@H](O)[C@@H]1OP(=O)([O-])[O-].CC(C)(COP(=O)([O-])OP(=O)([O-])OC[C@H]1O[C@@H](N2C=NC3=C2N=CN=C3N)[C@H](O)[C@@H]1OP(=O)([O-])[O-])[C@@H](O)C(=O)NCCC(=O)NCCS>>CCCCC/C=C\C/C=C\C/C=C\C/C=C\C/C=C\CCC(=O)SCCNC(=O)CCNC(=O)[C@H](O)C(C)(C)COP(=O)([O-])OP(=O)([O-])OC[C@H]1O[C@@H](N2C=NC3=C2N=CN=C3N)[C@H](O)[C@@H]1OP(=O)([O-])[O-].CC(=O)SCCNC(=O)CCNC(=O)[C@H](O)C(C)(C)COP(=O)([O-])OP(=O)([O-])OC[C@H]1O[C@@H](N2C=NC3=C2N=CN=C3N)[C@H](O)[C@@H]1OP(=O)([O-])[O-]
Status: approved, chemically balanced.
Gene Ontology function: GO:0003988 acetyl-CoA C-acyltransferase activity
Specific form of: a very long-chain fatty acyl-CoA + acetyl-CoA = a very-long-chain 3-oxoacyl-CoA + CoA (RHEA:78895)

Enzymes curated in Swiss-Prot (5 proteins, 3 organisms):
- Homo sapiens (Human): ACAA1, 3-ketoacyl-CoA thiolase, peroxisomal (P09110; physiological direction left-to-right; curator inference; PMID:11734571)
- Mus musculus (Mouse): Acaa1b, 3-ketoacyl-CoA thiolase B, peroxisomal (Q8VCH0; physiological direction left-to-right; by similarity); Acaa1a, 3-ketoacyl-CoA thiolase A, peroxisomal (Q921H8; physiological direction left-to-right; by similarity)
- Rattus norvegicus (Rat): Acaa1b, 3-ketoacyl-CoA thiolase B, peroxisomal (P07871; physiological direction left-to-right; by similarity); Acaa1a, 3-ketoacyl-CoA thiolase A, peroxisomal (P21775; physiological direction left-to-right; by similarity)

Literature: PMID:10903473
